Reactions with no subsystem in Clostridium luticellarii (part 1 of 2)
Subsystem of Scott2024 - Genome-scale metabolic model of Clostridium luticellarii (BioModels MODEL2411260001), a genome-scale metabolic model of Clostridium luticellarii. It holds 206 reactions and 116 genes.

- ADPribose + H2O => AMP + 2 H+ + Alpha-D-Ribose 5-phosphate in the cytosol. ADPribose diphosphatase (EC 3.6.1.13), encoded by CLJU_RS05505. MetaNetX MNXR95480.
- Alpha-D-Ribose 5-phosphate <=> D-Ribulose 5-phosphate in the cytosol. Ribose-5-phosphate isomerase (EC 5.3.1.6), encoded by CLJU_RS01130. MetaNetX MNXR104084.
- Alpha-D-Ribose 5-phosphate + D-Xylulose 5-phosphate <=> Glyceraldehyde 3-phosphate + Sedoheptulose 7-phosphate in the cytosol. Transketolase (EC 2.2.1.1), encoded by CLJU_RS01495 and CLJU_RS01500. MetaNetX MNXR104868.
- Glyceraldehyde 3-phosphate + L-Glutamine + Alpha-D-Ribose 5-phosphate => L-Glutamate + 3 H2O + H+ + Phosphate + Pyridoxal 5'-phosphate in the cytosol. Pyridoxal-5-phosphate synthase, encoded by PRR86089.1 and PRR86090.1. MetaNetX MNXR103011.
- ATP + Sedoheptulose 7-phosphate => ADP + H+ + Sedoheptulose 1,7-bisphosphate in the cytosol. Phosphofructokinase (s7p) (EC 2.7.1.11), encoded by CLJU_RS01590. Rhea 31445, 31446; KEGG R01843; MetaNetX MNXR102510.
- Alpha-D-Ribose 1-phosphate <=> Alpha-D-Ribose 5-phosphate in the cytosol. Phosphopentomutase (EC 5.4.2.7, 5.4.2.2), encoded by CLJU_RS08920. MetaNetX MNXR103115.
- ATP + Alpha-D-Ribose 5-phosphate <=> AMP + H+ + 5-Phospho-alpha-D-ribose 1-diphosphate in the cytosol. Phosphoribosylpyrophosphate synthetase (EC 2.7.6.1), encoded by CLJU_RS20580. MetaNetX MNXR103215.
- H+ + Nicotinate + 5-Phospho-alpha-D-ribose 1-diphosphate => Nicotinate D-ribonucleotide + Diphosphate in the cytosol. NAPRTase (rev) (EC 2.4.2.11), encoded by PRR84813.1. Rhea 13394, 13393; MetaNetX MNXR101910.
- ATP + Butyrate (n-C4:0) => ADP + Butanoyl phosphate in the cytosol. Butyrate kinase (EC 2.7.2.7), no gene assigned. MetaNetX MNXR96349. Closed in the default model.
- 4,5-dihydroxy-2,3-pentanedione => (2R,4S)-2-methyl-2,4-dihydroxydihydrofuran-3-one in the cytosol. 4,5-dihydroxy-2,3-pentanedione cyclization (spontaneous), no gene assigned. Rhea 35157, 35158; MetaNetX MNXR97442.
- H2O + (2R,4S)-2-methyl-2,4-dihydroxydihydrofuran-3-one => (2R,4S)-2-methyl-2,3,3,4-tetrahydroxytetrahydrofuran in the cytosol. (2R,4S)-2-methyl-2,3,3,4-tetrahydroxytetrahydrofuran synthesis (spontaneous), no gene assigned. Rhea 35161, 35162; MetaNetX MNXR101756.
- 2 ATP + Cobyrinate + 2 L-Glutamine + H2O => 2 ADP + Cob(II)yrinate a,c diamide + 2 L-Glutamate + H+ + Diphosphate in the cytosol. Cob(II)yrinate a,c-diamide synthase (glutamine-hydrolysing), encoded by CLJU_RS15745. MetaNetX MNXR96985.
- 2 Cob(II)yrinate a,c diamide + NADH => 2 Cob(I)yrinate a,c diamide + H+ + NAD+ in the cytosol. Cob(II)yrinic acid a,c-diamide reductase, no gene assigned. MetaNetX MNXR96983.
- ATP + Cob(I)yrinate a,c diamide + H+ => Adenosyl cobyrinate diamide + Inorganic triphosphate in the cytosol. Cob(I)yrinic acid a,c-diamide adenosyltransferase (EC 2.5.1.17), encoded by CLJU_RS15680. MetaNetX MNXR96982.
- Adenosyl cobyrinate diamide + 4 ATP + 4 L-Glutamine + 4 H2O => Adenosyl-cobyric acid + 4 ADP + 4 L-Glutamate + 4 H+ + 4 Phosphate in the cytosol. Adenosylcobyric acid synthase (glutamine-hydrolysing) (EC 6.3.5.10), encoded by CLJU_RS15780. MetaNetX MNXR95441.
- AMP + Inorganic triphosphate <=> ADP + Diphosphate in the cytosol. Adenylate kinase (Inorganic triphosphate) (EC 2.7.4.3), encoded by CLJU_RS20110. MetaNetX MNXR95451.
- ATP + Cobinamide + H+ <=> Adenosyl cobinamide + Inorganic triphosphate in the cytosol. Cobinamide adenyltransferase (EC 2.5.1.17), encoded by CLJU_RS15680. MetaNetX MNXR96465.
- ATP + Biotin + H+ => Biotinyl 5 AMP + Diphosphate in the cytosol. Biotin acetyl CoA carboxylase ligase (EC 6.3.4.10, 6.2.1.11, 6.3.4.15, 6.3.4.11, 6.3.4.9), encoded by CLJU_RS13140. MetaNetX MNXR138107.
- L-Arabinose <=> L-Ribulose in the cytosol. L-arabinose isomerase (EC 5.3.1.4, 5.3.1.5), encoded by CLJU_RS00585. MetaNetX MNXR95922.
- S-Adenosyl-L-methionine + Cobalt-precorrin 4 => S-Adenosyl-L-homocysteine + Cobalt-precorrin 5 + H+ in the cytosol. Precorrin-4 C11-methyltransferase (EC 2.1.1.133), encoded by cbiF. MetaNetX MNXR96864.
- S-Adenosyl-L-methionine + Cobalt-precorrin 5 + H2O => Acetaldehyde + S-Adenosyl-L-homocysteine + Cobalt-precorrin 6 + H+ in the cytosol. Precorrin-5 C1-methyltransferase (EC 2.1.1.-), encoded by CLJU_RS15730 and CLJU_RS15705. KEGG R05811; MetaNetX MNXR96865.
- Cobalt-precorrin 6 + H+ + NADPH => Cobalt-dihydro-precorrin 6 + NADP+ in the cytosol. Precorrin-6A reductase (EC 1.3.1.54), encoded by CLJU_RS15690. MetaNetX MNXR96837.
- 2 S-Adenosyl-L-methionine + Cobalt-dihydro-precorrin 6 => 2 S-Adenosyl-L-homocysteine + CO2 + Cobalt-precorrin 8 + H+ in the cytosol. Precorrin-6Y C5,15-methyltransferase (decarboxylating) (EC 2.1.1.132), encoded by CLJU_RS15725 and CLJU_RS15720. KEGG R05813; MetaNetX MNXR96866.
- 1,2-Diacyl-sn-glycerol (didodecanoyl, n-C12:0) + ATP => ADP + H+ + 1,2-didodecanoyl-sn-glycerol 3-phosphate in the cytosol. Diacylglycerol kinase (n-C12:0), encoded by CLJU_RS03985. MetaNetX MNXR97091.
- CTP + H+ + 1,2-didodecanoyl-sn-glycerol 3-phosphate => CDP-1,2-didodecanoylglycerol + Diphosphate in the cytosol. CDP-diacylglycerol synthetase (n-C12:0) (EC 2.7.7.41), encoded by CLJU_RS06465. MetaNetX MNXR97154.
- CDP-1,2-didodecanoylglycerol + L-Serine => CMP + H+ + Phosphatidylserine (didodecanoyl, n-C12:0) in the cytosol. Phosphatidylserine syntase (n-C12:0) (EC 2.7.8.8), encoded by CLJU_RS01425. MetaNetX MNXR103266.
- H+ + Phosphatidylserine (didodecanoyl, n-C12:0) => CO2 + Phosphatidylethanolamine (didodecanoyl, n-C12:0) in the cytosol. Phosphatidylserine decarboxylase (n-C12:0) (EC 4.1.1.65), encoded by PRR84870.1. MetaNetX MNXR103229.
- CDP-1,2-didodecanoylglycerol + Glycerol 3-phosphate => CMP + H+ + Phosphatidylglycerophosphate (didodecanoyl, n-C12:0) in the cytosol. Phosphatidylglycerol synthase (n-C12:0) (EC 2.7.8.5), encoded by PRR84217.1 or PRR80938.1. MetaNetX MNXR102589.
- H2O + Phosphatidylglycerophosphate (didodecanoyl, n-C12:0) => Phosphatidylglycerol (didodecanoyl, n-C12:0) + Phosphate in the cytosol. Phosphatidylglycerol phosphate phosphatase (n-C14:0) (EC 3.1.3.27), no gene assigned. MetaNetX MNXR102560.
- 2 Phosphatidylglycerol (didodecanoyl, n-C12:0) <=> Cardiolipin (tetradodecanoyl, n-C12:0) + Glycerol in the cytosol. Cardiolipin synthase (n-C12:0), encoded by CLJU_RS04385. MetaNetX MNXR96781.
- 2 Phosphatidylglycerol (ditetradecanoyl, n-C14:0) <=> Cardiolipin (tetratetradecanoyl, n-C14:0) + Glycerol in the cytosol. Cardiolipin synthase (n-C14:0), encoded by CLJU_RS04385. MetaNetX MNXR96782.
- 2 Phosphatidylglycerol (dihexadecanoyl, n-C16:0) <=> Cardiolipin (tetrahexadecanoyl, n-C16:0) + Glycerol in the cytosol. Cardiolipin synthase (n-C16:0), encoded by CLJU_RS04385. MetaNetX MNXR96784.
- 2 Phosphatidylglycerol (dihexadec-9-enoyl, n-C16:1) <=> Cardiolipin (tetrahexadec-9-enoyl, n-C16:1) + Glycerol in the cytosol. Cardiolipin synthase (n-C16:1), encoded by CLJU_RS04385. MetaNetX MNXR96786.
- 2 Phosphatidylglycerol (dioctadecanoyl, n-C18:0) <=> Cardiolipin (tetraoctadecanoyl, n-C18:0) + Glycerol in the cytosol. Cardiolipin synthase (n-C18:0), encoded by CLJU_RS04385. MetaNetX MNXR96787.
- 2 Phosphatidylglycerol (dioctadec-11-enoyl, n-C18:1) <=> Cardiolipin (tetraoctadec-11-enoyl, n-C18:1) + Glycerol in the cytosol. Cardiolipin synthase (n-C18:1), encoded by CLJU_RS04385. MetaNetX MNXR96788.
- H+ + NADH + Trans-Dec-2-enoyl-[acyl-carrier protein] => Decanoyl-ACP (n-C10:0ACP) + NAD+ in the cytosol. Enoyl-[acyl-carrier-protein] reductase (NADH) (n-C10:0) (EC 2.3.1.-), encoded by CLJU_RS20775. MetaNetX MNXR97845.
- Decanoyl-ACP (n-C10:0ACP) + H+ + Malonyl-[acyl-carrier protein] => 3-Oxododecanoyl-[acyl-carrier protein] + Acyl carrier protein + CO2 in the cytosol. 3-oxoacyl-[acyl-carrier-protein] synthase (n-C12:0) (EC 2.3.1.86), encoded by PRR85645.1 and CLJU_RS20780. MetaNetX MNXR94955.
- DATP + GMP <=> DADP + GDP in the cytosol. Guanylate kinase  GMPdATP (EC 2.7.4.8), encoded by CLJU_RS06145. MetaNetX MNXR100145.
- L-Aspartate 4-semialdehyde + Pyruvate => 2,3-Dihydrodipicolinate + 2 H2O + H+ in the cytosol. Dihydrodipicolinate synthase, encoded by CLJU_RS17040. Rhea 14846, 14848; MetaNetX MNXR125801.
- 2,3-Dihydrodipicolinate + H+ + NADPH => NADP+ + 2,3,4,5-Tetrahydrodipicolinate in the cytosol. Dihydrodipicolinate reductase (NADPH) (EC 1.3.1.26), encoded by CLJU_RS17035. MetaNetX MNXR134418.
- Dihydroneopterin => 2 Amino 4 hydroxy 6 hydroxymethyl 7 8 dihydropteridine + Glycolaldehyde in the cytosol. Dihydroneopterin aldolase, encoded by CLJU_RS03130. MetaNetX MNXR138235.
- 2 Amino 4 hydroxy 6 hydroxymethyl 7 8 dihydropteridine + ATP => 2 Amino 4 hydroxy 6 hydroxymethyl 7 8 dihydropteridine diphosphate + AMP + H+ in the cytosol. 2-amino-4-hydroxy-6-hydroxymethyldihydropteridine diphosphokinase, encoded by CLJU_RS03130. MetaNetX MNXR138523.
- 2 Amino 4 hydroxy 6 hydroxymethyl 7 8 dihydropteridine + 4-Aminobenzoate => Dihydropteroate + H2O in the cytosol. Dihydropteroate synthase, encoded by CLJU_RS03115. MetaNetX MNXR142732.
- GTP + H2O => 2-Amino-4-hydroxy-6-(erythro-1,2,3-trihydroxypropyl)dihydropteridine triphosphate + Formate + H+ in the cytosol. GTP cyclohydrolase I (EC 3.5.4.16), encoded by CLJU_RS03120. Rhea 17476, 17473; KEGG R00424; MetaNetX MNXR100453.
- CO2 + Ferredoxin (reduced form 4:2) + H+ <=> Ferredoxin (oxidized form 4:2) + Formate in the cytosol. Formate Dehydrogenase(Ferredoxin dependent), encoded by CLJU_RS04405. MetaNetX MNXR99484.
- 2 S-Adenosyl-L-methionine + Coproporphyrinogen III + 2 Ferredoxin (oxidized form 4:2) + 2 NADPH => 2 CO2 + 2 5'-Deoxyadenosine + 2 Ferredoxin (reduced form 4:2) + 2 H+ + 2 L-Methionine + 2 NADP+ + Protoporphyrinogen IX in the cytosol. Oxygen Independent coproporphyrinogen-III oxidase, encoded by CLJU_RS03910. MetaNetX MNXR96882.
- 5-amino-1-(5-phospho-D-ribosyl)imidazole + S-Adenosyl-L-methionine <=> 4-Amino-2-methyl-5-phosphomethylpyrimidine + 5'-Deoxyadenosine + L-Methionine + Formate + Carbon monoxide + 2 H+ in the cytosol. THIC, no gene assigned.
- 4-Amino-2-methyl-5-phosphomethylpyrimidine + ATP => 2-Methyl-4-amino-5-hydroxymethylpyrimidine diphosphate + ADP in the cytosol. Phosphomethylpyrimidine kinase (EC 2.7.4.7), encoded by CLJU_RS16285. MetaNetX MNXR143305.
- Carbon monoxide + Ferredoxin (oxidized form 4:2) + H2O => CO2 + Ferredoxin (reduced form 4:2) + 2 H+ in the cytosol. Carbon monoxide dehydrogenase / acetyl-CoA synthase 2, encoded by CLJU_RS18490 and CLJU_RS18550 and CLJU_RS04490 and PRR85210.1 and PRR84963.1. MetaNetX MNXR96829.
- CO2 + CoA + Ferredoxin (reduced form 4:2) + H+ + Methylcorrinoid iron sulfur protein => Acetyl-CoA + Corrinoid Iron sulfur protein + Ferredoxin (oxidized form 4:2) + H2O in the cytosol. CODH/Acetyl-CoA synthase (Wood-Ljundahl), encoded by CLJU_RS18465 and CLJU_RS18480 and CLJU_RS18490 and CLJU_RS18500 and CLJU_RS18505 and CLJU_RS18510 and CLJU_RS18545 and CLJU_RS18550. MetaNetX MNXR96830.
- Acetyl-CoA + 2-Oxoglutarate + H2O => CoA + H+ + 2 Hydroxybutane 1 2 4 tricarboxylate in the cytosol. Homocitrate synthase, encoded by CLJU_RS02440. MetaNetX MNXR100572.
- CoA + Ferredoxin (oxidized form 4:2) + Pyruvate <=> Acetyl-CoA + CO2 + Ferredoxin (reduced form 4:2) + H+ in the cytosol. Pyruvate synthase, encoded by CLJU_RS04605. MetaNetX MNXR103060.
- Acetyl-CoA + D-Glucosamine 1-phosphate => N-Acetyl-D-glucosamine 1-phosphate + CoA + H+ in the cytosol. Glucosamine-1-phosphate N-acetyltransferase (EC 2.3.1.4, 2.3.1.157), encoded by PRR85608.1. MetaNetX MNXR99841.
- N-Acetyl-D-glucosamine 1-phosphate + H+ + UTP => Diphosphate + UDP-N-acetyl-D-glucosamine in the cytosol. UDP-N-acetylglucosamine diphosphorylase (EC 2.7.7.23), encoded by PRR85608.1. MetaNetX MNXR105033.
- Acetyl-CoA + Butyrate (n-C4:0) <=> Acetate + Butanoyl-CoA in the cytosol. Acetyl-CoA:butyrate-CoA transferase (EC 2.8.3.8), no gene assigned.
- Acetyl-CoA + Isobutyrate <=> Acetate + Isobutyryl-CoA in the cytosol. IBUTCT, no gene assigned.
- Acetyl-CoA + Hexanoate (n-C6:0) <=> Acetate + Hexanoyl-CoA (n-C6:0CoA) in the cytosol. Acetyl-CoA:hexanoate-CoA transferase (EC 2.8.3.8), no gene assigned.
- Trans-Hex-2-enoyl-CoA + NADH + H+ <=> Hexanoyl-CoA (n-C6:0CoA) + NAD+ in the cytosol. Acyl-CoA dehydrogenase (hexanoyl-CoA) (EC 1.3.1.44), no gene assigned.
- Butanoyl-CoA <=> Isobutyryl-CoA in the cytosol. Isobutyryl-CoA mutase (EC 5.4.99.13), no gene assigned.
- Butanoyl-CoA + Acetyl-CoA <=> 3-Oxohexanoyl-CoA + CoA in the cytosol. THL, no gene assigned.
- 3-Oxohexanoyl-CoA + NADH + H+ <=> (S)-3-Hydroxyhexanoyl-CoA + NAD+ in the cytosol. 3-hydroxyacyl-CoA dehydrogenase (3-oxohexanoyl-CoA) (EC 1.1.1.211, 1.1.1.35), no gene assigned.
- (S)-3-Hydroxyhexanoyl-CoA => H2O + Trans-Hex-2-enoyl-CoA in the cytosol. 3-hydroxyacyl-CoA dehydratase (3-hydroxyhexanoyl-CoA) (EC 4.2.1.17, 4.2.1.74), no gene assigned.
- Acetyl-CoA + Propanoyl-CoA <=> CoA + 3-Ocopentanoyl-CoA in the cytosol. Acetyl-CoA C-acyltransferase (3-oxovaleryl-CoA), no gene assigned.
- H+ + NADH + 3-Ocopentanoyl-CoA <=> NAD+ + 3-Hydroxypentoyl-CoA in the cytosol. 3-hydroxyacyl-CoA dehydrogenase (3-hydroxyacyl-CoA dehydrogenase (3-oxovaleryl-CoA)), no gene assigned.
- 3-Hydroxypentoyl-CoA <=> H2O + Pent-2-enoyl-CoA in the cytosol. 3-hydroxyacyl-CoA dehydratase (3-hydroxypentanoyl-CoA), no gene assigned.
- Pent-2-enoyl-CoA + NADH + H+ <=> Pentanoyl-CoA + NAD+ in the cytosol. VCOAD2, no gene assigned.
- AMP + Diphosphate + Pentanoyl-CoA => ATP + CoA + Pentanoate in the cytosol. Fatty acid  CoA ligase  pentanoate, no gene assigned.
- Ferredoxin (reduced form 4:2) + H+ + NADH + 2 NADP+ <=> Ferredoxin (oxidized form 4:2) + NAD+ + 2 NADPH in the cytosol. Ferredoxin : nadp reductase, encoded by CLJU_RS18335. MetaNetX MNXR99648.
- Ferredoxin (oxidized form 4:2) + 2 Hydrogen + NADP+ <=> Ferredoxin (reduced form 4:2) + 3 H+ + NADPH in the cytosol. Ferredoxin NADPH linked hydrogenase, encoded by CLJU_RS03460 and CLJU_RS03465 and CLJU_RS03470 and CLJU_RS03475 and CLJU_RS03480. MetaNetX MNXR100760.
- Ferredoxin (reduced form 4:2) + 2 H+ => Ferredoxin (oxidized form 4:2) + Hydrogen in the cytosol. Official Name Ferredoxin hydrogenase, encoded by CLJU_RS18325 or CLJU_RS09955. MetaNetX MNXR100761. Closed in the default model.
- Ferredoxin (oxidized form 4:2) + H+ + 5,10-Methylenetetrahydrofolate + 2 NADH <=> 5-Methyltetrahydrofolate + Ferredoxin (reduced form 4:2) + 2 NAD+ in the cytosol. 5,10-methylenetetrahydrofolate reductase (Ferredoxin) Electron bifurcating, encoded by PRR86971.1 or PRR86248.1. MetaNetX MNXR101754.
- 5-Methyltetrahydrofolate + Corrinoid Iron sulfur protein <=> Methylcorrinoid iron sulfur protein + 5,6,7,8-Tetrahydrofolate in the cytosol. Methyltetrahydrofolate:corrinoid/iron-sulfur protein methyltransferase (MeTr), encoded by CLJU_RS18495. MetaNetX MNXR101480.
- Methanol + H+ + 5,6,7,8-Tetrahydrofolate => 5-Methyltetrahydrofolate + H2O in the cytosol. MTAabcPS, no gene assigned.
- 16 ATP + 4 Ferredoxin (reduced form 4:2) + 16 H2O + Nitrogen => 16 ADP + 4 Ferredoxin (oxidized form 4:2) + Hydrogen + 6 H+ + 2 Ammonium + 16 Phosphate in the cytosol. Nitrogenase, encoded by CLJU_RS02415 and nifH and (CLJU_RS02420 or CLJU_RS11560). MetaNetX MNXR101963.
- Crotonoyl-CoA + Ferredoxin (oxidized form 4:2) + 2 NADH => Butanoyl-CoA + Ferredoxin (reduced form 4:2) + 2 NAD+ in the cytosol. Acyl-CoA dehydrogenase (butanoyl-CoA), ferredoxin coupled, encoded by PRR86941.1 or PRR86101.1. MetaNetX MNXR95307.
- 3 Ferredoxin (reduced form 4:2) + 8 H+ + Sulfite => 3 Ferredoxin (oxidized form 4:2) + 3 H2O + Hydrogen sulfide in the cytosol. Sulfite reductase (ferredoxin dependent), encoded by CLJU_RS12550 and CLJU_RS12555. MetaNetX MNXR104652.
- Ferredoxin (reduced form 4:2) + 3 H+ + NADH => Ferredoxin (oxidized form 4:2) + 2 Hydrogen + NAD+ in the cytosol. Ferredoxin NADH linked hydrogenase, encoded by CLJU_RS03460 and CLJU_RS03465 and CLJU_RS03470 and CLJU_RS03475 and CLJU_RS03480. MetaNetX MNXR100759. Closed in the default model.
- H2O + L-Histidinol + 2 NAD+ => 3 H+ + L-Histidine + 2 NADH in the cytosol. Histidinol dehydrogenase (EC 1.1.1.23), encoded by CLJU_RS05730. Rhea 20641, 20642; KEGG R01158; MetaNetX MNXR100587.
- (R)-2,3-Dihydroxy-3-methylbutanoate + NADP+ <=> (S)-2-Acetolactate + H+ + NADPH in the cytosol. Ketol-acid reductoisomerase (2,3-dihydroxy-3-methylbutanoate) (EC 1.1.1.86, 1.1.1.383), encoded by CLJU_RS10005. Rhea 22070, 22068; KEGG R04439; MetaNetX MNXR97523.
- (S)-2-Aceto-2-hydroxybutanoate + H+ + NADPH <=> (R)-2,3-Dihydroxy-3-methylpentanoate + NADP+ in the cytosol. Ketol-acid reductoisomerase (2-Acetolactate) (EC 1.1.1.86), encoded by CLJU_RS10005. Rhea 13496, 13494; MetaNetX MNXR100902.
- NAD+ + Pyridoxine 5'-phosphate => H+ + NADH + Pyridoxal 5'-phosphate in the cytosol. Pyridoxine 5'-phosphate oxidase (anaerboic, no gene assigned. MetaNetX MNXR102437.
- 2-C-methyl-D-erythritol 2,4-cyclodiphosphate + NADH => 1-hydroxy-2-methyl-2-(E)-butenyl 4-diphosphate + H2O + NAD+ in the cytosol. 2C-methyl-D-erythritol 2,4 cyclodiphosphate dehydratase, encoded by CLJU_RS06430. MetaNetX MNXR101448.
- 1-hydroxy-2-methyl-2-(E)-butenyl 4-diphosphate + H+ + NADH => H2O + Isopentenyl diphosphate + NAD+ in the cytosol. 1-hydroxy-2-methyl-2-(E)-butenyl 4-diphosphate reductase (ipdp) (EC 1.17.1.2), encoded by CLJU_RS10465. MetaNetX MNXR100874.
- Farnesyl diphosphate + 8 Isopentenyl diphosphate => 8 Diphosphate + Undecaprenyl diphosphate in the cytosol. Undecaprenyl diphosphate synthase (EC 2.5.1.31), encoded by CLJU_RS17465. MetaNetX MNXR105043.
- 1-hydroxy-2-methyl-2-(E)-butenyl 4-diphosphate + H+ + NADH => Dimethylallyl diphosphate + H2O + NAD+ in the cytosol. 1-hydroxy-2-methyl-2-(E)-butenyl 4-diphosphate reductase (dmpp) (EC 1.17.1.2), encoded by CLJU_RS10465. MetaNetX MNXR97524.
- ATP + D-Ribose => ADP + H+ + Alpha-D-Ribose 5-phosphate in the cytosol. Ribokinase (EC 2.7.1.15), no gene assigned. MetaNetX MNXR103431.
- ATP + GTP + H2O + Sulfate => Adenosine 5'-phosphosulfate + GDP + Phosphate + Diphosphate in the cytosol. Sulfate adenyltransferase (EC 2.7.7.4), no gene assigned. MetaNetX MNXR104241.
- Adenosine 5'-phosphosulfate + Reduced thioredoxin <=> AMP + 2 H+ + Sulfite + Oxidized thioredoxin in the cytosol. Adenosine 5'-phosphosulfate reductase; (EC 1.8.4.10), no gene assigned. KEGG R07176; MetaNetX MNXR95901.
- DATP + H2O => DAMP + H+ + Diphosphate in the cytosol. Nucleoside triphosphate pyrophosphorylase (datp) (EC 3.6.1.19, 3.6.1.9), encoded by CLJU_RS20535. Rhea 28336, 28337; MetaNetX MNXR97173.
- O-Phospho-L-serine + L-Threonine => L-Serine + L-Threonine O-3-phosphate in the cytosol. Threonine phosphotransferase, no gene assigned. MetaNetX MNXR104600.
- CDP-1,2-ditetradecanoylglycerol + L-Serine => CMP + H+ + Phosphatidylserine (ditetradecanoyl, n-C14:0) in the cytosol. Phosphatidylserine syntase (n-C14:0), encoded by CLJU_RS01425. MetaNetX MNXR103267.
- H+ + Phosphatidylserine (ditetradecanoyl, n-C14:0) => CO2 + Phosphatidylethanolamine (ditetradecanoyl, n-C14:0) in the cytosol. Phosphatidylserine decarboxylase (n-C14:0), encoded by PRR84870.1. MetaNetX MNXR103230.
- CDP-1,2-dihexadecanoylglycerol + L-Serine => CMP + H+ + Phosphatidylserine (dihexadecanoyl, n-C16:0) in the cytosol. Phosphatidylserine syntase (n-C16:0) (EC 2.7.8.8), encoded by CLJU_RS01425. MetaNetX MNXR103269.
- H+ + Phosphatidylserine (dihexadecanoyl, n-C16:0) => CO2 + Phosphatidylethanolamine (dihexadecanoyl, n-C16:0) in the cytosol. Phosphatidylserine decarboxylase (n-C16:0) (EC 4.1.1.65), encoded by PRR84870.1. MetaNetX MNXR103232.
- CDP-1,2-dihexadec-9-enoylglycerol + L-Serine => CMP + H+ + Phosphatidylserine (dihexadec-9-enoyl, n-C16:1) in the cytosol. Phosphatidylserine syntase (n-C16:1) (EC 2.7.8.8), encoded by CLJU_RS01425. MetaNetX MNXR103270.
- H+ + Phosphatidylserine (dihexadec-9-enoyl, n-C16:1) => CO2 + Phosphatidylethanolamine (dihexadec-9enoyl, n-C16:1) in the cytosol. Phosphatidylserine decarboxylase (n-C16:1) (EC 4.1.1.65), encoded by PRR84870.1. MetaNetX MNXR103233.
- CDP-1,2-dioctadecanoylglycerol + L-Serine => CMP + H+ + Phosphatidylserine (dioctadecanoyl, n-C18:0) in the cytosol. Phosphatidylserine syntase (n-C18:0) (EC 2.7.8.8), encoded by CLJU_RS01425. MetaNetX MNXR103271.
- H+ + Phosphatidylserine (dioctadecanoyl, n-C18:0) => CO2 + Phosphatidylethanolamine (dioctadecanoyl, n-C18:0) in the cytosol. Phosphatidylserine decarboxylase (n-C18:0) (EC 4.1.1.65), encoded by PRR84870.1. MetaNetX MNXR103234.
- CDP-1,2-dioctadec-11-enoylglycerol + L-Serine => CMP + H+ + Phosphatidylserine (dioctadec-11-enoyl, n-C18:1) in the cytosol. Phosphatidylserine syntase (n-C18:1) (EC 2.7.8.8), encoded by CLJU_RS01425. MetaNetX MNXR103272.
- H+ + Phosphatidylserine (dioctadec-11-enoyl, n-C18:1) => CO2 + Phosphatidylethanolamine (dioctadec-11-enoyl, n-C18:1) in the cytosol. Phosphatidylserine decarboxylase (n-C18:1) (EC 4.1.1.65), encoded by PRR84870.1. MetaNetX MNXR103235.
- Trans-Dec-2-enoyl-[acyl-carrier protein] <=> Cis-dec-3-enoyl-[acyl-carrier protein] (n-C10:1) in the cytosol. Trans-2-decenoyl-ACP isomerase, no gene assigned. MetaNetX MNXR104659.
- Cis-dec-3-enoyl-[acyl-carrier protein] (n-C10:1) + H+ + Malonyl-[acyl-carrier protein] => 3-oxo-cis-dodec-5-enoyl-[acyl-carrier protein] + Acyl carrier protein + CO2 in the cytosol. 3-oxoacyl-[acyl-carrier-protein] synthase (n-C12:1) (EC 2.3.1.41), encoded by PRR85645.1 and CLJU_RS20780. MetaNetX MNXR94956.
- 3-oxo-cis-dodec-5-enoyl-[acyl-carrier protein] + H+ + NADPH => (R)-3-hydroxy-cis-dodec-5-enoyl-[acyl-carrier protein] + NADP+ in the cytosol. 3-oxoacyl-[acyl-carrier-protein] reductase (n-C12:1) (EC 1.1.1.100), encoded by CLJU_RS20765. MetaNetX MNXR94943.
- (R)-3-hydroxy-cis-dodec-5-enoyl-[acyl-carrier protein] => H2O + Trans-3-cis-5-dodecenoyl-[acyl-carrier protein] in the cytosol. 3-hydroxyacyl-[acyl-carrier-protein] dehydratase (n-C12:1) (EC 4.2.1.61), encoded by CLJU_RS20750. MetaNetX MNXR94878.
- H+ + NADH + Trans-3-cis-5-dodecenoyl-[acyl-carrier protein] => Cis-dodec-5-enoyl-[acyl-carrier protein] (n-C12:1) + NAD+ in the cytosol. Enoyl-[acyl-carrier-protein] reductase (NADH) (n-C12:1) (EC 1.3.1.9), encoded by CLJU_RS20775. MetaNetX MNXR97849.
- Cis-dodec-5-enoyl-[acyl-carrier protein] (n-C12:1) + H+ + Malonyl-[acyl-carrier protein] => 3-oxo-cis-myristol-7-eoyl-[acyl-carrier protein] + Acyl carrier protein + CO2 in the cytosol. 3-oxoacyl-[acyl-carrier-protein] synthase (n-C14:1) (EC 2.3.1.41), encoded by PRR85645.1 and CLJU_RS20780. MetaNetX MNXR94958.
- 3-oxo-cis-myristol-7-eoyl-[acyl-carrier protein] + H+ + NADPH => (R)-3-hydroxy-cis-myristol-7-eoyl-[acyl-carrier protein] + NADP+ in the cytosol. 3-oxoacyl-[acyl-carrier-protein] reductase (n-C14:1) (EC 1.1.1.100), encoded by CLJU_RS20765. MetaNetX MNXR94945.
- (R)-3-hydroxy-cis-myristol-7-eoyl-[acyl-carrier protein] => H2O + Trans-3-cis-7-myristoleoyl-[acyl-carrier protein] in the cytosol. 3-hydroxyacyl-[acyl-carrier-protein] dehydratase (n-C14:1) (EC 4.2.1.61), encoded by CLJU_RS20750. MetaNetX MNXR94880.
- H+ + NADH + Trans-3-cis-7-myristoleoyl-[acyl-carrier protein] => NAD+ + Cis-tetradec-7-enoyl-[acyl-carrier protein] (n-C14:1) in the cytosol. Enoyl-[acyl-carrier-protein] reductase (NADH) (n-C14:1) (EC 1.3.1.9), encoded by CLJU_RS20775. MetaNetX MNXR97853.
- H+ + Malonyl-[acyl-carrier protein] + Cis-tetradec-7-enoyl-[acyl-carrier protein] (n-C14:1) => 3-oxo-cis-palm-9-eoyl-[acyl-carrier protein] + Acyl carrier protein + CO2 in the cytosol. 3-oxoacyl-[acyl-carrier-protein] synthase (n-C16:1) (EC 2.3.1.41), encoded by PRR85645.1 and CLJU_RS20780. MetaNetX MNXR94960.
- 3-oxo-cis-palm-9-eoyl-[acyl-carrier protein] + H+ + NADPH => (R)-3-hydroxy-cis-palm-9-eoyl-[acyl-carrier protein] + NADP+ in the cytosol. 3-oxoacyl-[acyl-carrier-protein] reductase (n-C16:1) (EC 1.1.1.100), encoded by CLJU_RS20765. MetaNetX MNXR94947.
- (R)-3-hydroxy-cis-palm-9-eoyl-[acyl-carrier protein] => H2O + Trans-3-cis-9-palmitoleoyl-[acyl-carrier protein] in the cytosol. 3-hydroxyacyl-[acyl-carrier-protein] dehydratase (n-C16:1) (EC 4.2.1.61), encoded by CLJU_RS20750. MetaNetX MNXR94882.